Hydrogen Peroxide (part 20 of 23)
Homo sapiens, Comparative Toxicogenomics Database, MeSH D006861

- Hydrogen Peroxide results in increased positive regulation of NAD metabolic process, in Endothelial Progenitor Cells, Cells, Cultured (PMID 30139380)
- Hydrogen Peroxide results in increased positive regulation of NAD metabolic process, in Human Umbilical Vein Endothelial Cells (PMID 18239155)
- [Hydrogen Peroxide results in increased positive regulation of NAD metabolic process] which results in decreased abundance of NAD, in Keratinocytes, Cell Line (PMID 26383629)
- [Hydrogen Peroxide results in increased positive regulation of NAD metabolic process] which results in decreased abundance of NAD, in Hep G2 Cells (PMID 29317476)
- [Hydrogen Peroxide results in increased positive regulation of NAD metabolic process] which results in decreased abundance of NAD, in Endothelial Progenitor Cells, Cells, Cultured (PMID 30139380)
- [Hydrogen Peroxide results in increased positive regulation of NAD metabolic process] which results in decreased abundance of NAD, in Human Umbilical Vein Endothelial Cells (PMID 18239155)
- N-(oxo-5,6-dihydrophenanthridin-2-yl)-N,N-dimethylacetamide hydrochloride inhibits the reaction [Hydrogen Peroxide results in increased positive regulation of NAD metabolic process], in Endothelial Progenitor Cells, Cells, Cultured (PMID 30139380)
- N-(oxo-5,6-dihydrophenanthridin-2-yl)-N,N-dimethylacetamide hydrochloride inhibits the reaction [Hydrogen Peroxide results in increased positive regulation of NAD metabolic process], in Human Umbilical Vein Endothelial Cells (PMID 18239155)
- N-(oxo-5,6-dihydrophenanthridin-2-yl)-N,N-dimethylacetamide hydrochloride inhibits the reaction [[Hydrogen Peroxide results in increased positive regulation of NAD metabolic process] which results in decreased abundance of NAD], in Endothelial Progenitor Cells, Cells, Cultured (PMID 30139380)
- N-(oxo-5,6-dihydrophenanthridin-2-yl)-N,N-dimethylacetamide hydrochloride inhibits the reaction [[Hydrogen Peroxide results in increased positive regulation of NAD metabolic process] which results in decreased abundance of NAD], in Human Umbilical Vein Endothelial Cells (PMID 18239155)
- veliparib inhibits the reaction [Hydrogen Peroxide results in increased positive regulation of NAD metabolic process], in Keratinocytes, Cell Line (PMID 26383629)
- veliparib inhibits the reaction [[Hydrogen Peroxide results in increased positive regulation of NAD metabolic process] which results in decreased abundance of NAD], in Keratinocytes, Cell Line (PMID 26383629)
- endotoxin, Escherichia coli inhibits the reaction [Hydrogen Peroxide results in increased positive regulation of necrotic cell death], in THP-1 Cells (PMID 30502458)
- Hydrogen Peroxide results in increased positive regulation of necrotic cell death, in Keratinocytes, Cell Line (PMID 26383629)
- Hydrogen Peroxide results in increased positive regulation of necrotic cell death, in Neural Stem Cells, Cell Line, Tumor (PMID 26124276)
- Hydrogen Peroxide results in increased positive regulation of necrotic cell death, in THP-1 Cells (PMID 30502458)
- Hydrogen Peroxide results in increased positive regulation of necrotic cell death, in Skin, Epithelial Cells, Cell Line, Tumor (PMID 32229109)
- PARP1 protein inhibits the reaction [endotoxin, Escherichia coli inhibits the reaction [Hydrogen Peroxide results in increased positive regulation of necrotic cell death]], in THP-1 Cells (PMID 30502458)
- veliparib inhibits the reaction [Hydrogen Peroxide results in increased positive regulation of necrotic cell death], in Keratinocytes, Cell Line (PMID 26383629)
- biochanin A inhibits the reaction [Hydrogen Peroxide results in increased positive regulation of NF-kappaB transcription factor activity], in Jurkat Cells (PMID 22387535)
- Hydrogen Peroxide affects positive regulation of NF-kappaB transcription factor activity, in Fibroblasts (PMID 12076508)
- Hydrogen Peroxide results in increased positive regulation of NF-kappaB transcription factor activity, in MCF-7 Cells (PMID 9582369)
- Hydrogen Peroxide results in increased positive regulation of NF-kappaB transcription factor activity, in U937 Cells (PMID 9582369)
- Hydrogen Peroxide results in increased positive regulation of NF-kappaB transcription factor activity, in Jurkat Cells (PMID 22387535)
- Hydrogen Peroxide results in increased positive regulation of NF-kappaB transcription factor activity, in Neurons, Cell Line, Tumor (PMID 31306736)
- kahweol inhibits the reaction [Hydrogen Peroxide results in increased positive regulation of NF-kappaB transcription factor activity], in Neurons, Cell Line, Tumor (PMID 31306736)
- SOD2 protein promotes the reaction [Hydrogen Peroxide results in increased positive regulation of NF-kappaB transcription factor activity], in MCF-7 Cells (PMID 9582369)
- sodium arsenite inhibits the reaction [Hydrogen Peroxide affects positive regulation of NF-kappaB transcription factor activity], in Fibroblasts (PMID 12076508)
- ent-1,3,6,11-tetrahydroxykaur-16-ene-15-one 3,11-diacetate inhibits the reaction [Hydrogen Peroxide results in increased positive regulation of NIK/NF-kappaB signaling], in Colon, Cell Line, Tumor (PMID 19509257)
- Hydrogen Peroxide results in increased positive regulation of NIK/NF-kappaB signaling, in Colon, Cell Line, Tumor (PMID 19509257)
- Hydrogen Peroxide results in increased positive regulation of NIK/NF-kappaB signaling, in Fibroblasts, Cell Line (PMID 16259763, 18957176)
- Kangen-karyu inhibits the reaction [Hydrogen Peroxide results in increased positive regulation of NIK/NF-kappaB signaling], in Fibroblasts, Cell Line (PMID 16259763, 18957176)
- 2''-galloylhyperin inhibits the reaction [Hydrogen Peroxide results in increased positive regulation of p38MAPK cascade], in Hep G2 Cells (PMID 28213291)
- Acetylcysteine inhibits the reaction [Hydrogen Peroxide results in increased positive regulation of p38MAPK cascade], in Neural Stem Cells, Cell Line, Tumor (PMID 19038359)
- caffeoylquinic acid inhibits the reaction [Hydrogen Peroxide results in increased positive regulation of p38MAPK cascade], in Colon, Intestinal Mucosa, Cell Line (PMID 34741589)
- Hydrogen Peroxide results in increased positive regulation of p38MAPK cascade, in Neural Stem Cells, Cell Line, Tumor (PMID 19038359)
- Hydrogen Peroxide results in increased positive regulation of p38MAPK cascade, in Hep G2 Cells (PMID 28213291)
- Hydrogen Peroxide results in increased positive regulation of p38MAPK cascade, in Colon, Intestinal Mucosa, Cell Line (PMID 34741589)
- calyculin A inhibits the reaction [Hydrogen Peroxide results in increased positive regulation of peptidyl-serine dephosphorylation], in Lymphoid Progenitor Cells (PMID 24942733)
- calyculin A inhibits the reaction [[Hydrogen Peroxide results in increased positive regulation of peptidyl-serine dephosphorylation] which results in decreased phosphorylation of LRRK2 protein], in Lymphoid Progenitor Cells (PMID 24942733)
- Hydrogen Peroxide results in increased positive regulation of peptidyl-serine dephosphorylation, in Lymphoid Progenitor Cells (PMID 24942733)
- Hydrogen Peroxide results in increased positive regulation of peptidyl-serine dephosphorylation, in HEK293 Cells (PMID 24942733)
- [Hydrogen Peroxide results in increased positive regulation of peptidyl-serine dephosphorylation] which results in decreased phosphorylation of LRRK2 protein, in Lymphoid Progenitor Cells (PMID 24942733)
- [Hydrogen Peroxide results in increased positive regulation of peptidyl-serine dephosphorylation] which results in decreased phosphorylation of LRRK2 protein mutant form, in Lymphoid Progenitor Cells (PMID 24942733)
- Hydrogen Peroxide results in increased positive regulation of peptidyl-serine phosphorylation, in Lymphoid Progenitor Cells (PMID 24942733)
- Hydrogen Peroxide results in increased positive regulation of peptidyl-serine phosphorylation, in HEK293 Cells (PMID 24942733)
- [Hydrogen Peroxide results in increased positive regulation of peptidyl-serine phosphorylation] which results in increased phosphorylation of EIF2S1 protein, in Lymphoid Progenitor Cells (PMID 24942733)
- [Hydrogen Peroxide results in increased positive regulation of peptidyl-serine phosphorylation] which results in increased phosphorylation of EIF2S1 protein, in HEK293 Cells (PMID 24942733)
- 4'-hydroxydiclofenac promotes the reaction [Hydrogen Peroxide results in increased positive regulation of peroxidase activity] (PMID 28754375)
- desmethylnaproxen promotes the reaction [Hydrogen Peroxide results in increased positive regulation of peroxidase activity] (PMID 28754375)
- Hydrogen Peroxide results in increased positive regulation of peroxidase activity (PMID 28754375)
- 6-(7-nitro-2,1,3-benzoxadiazol-4-ylthio)hexanol inhibits the reaction [benzyl isothiocyanate inhibits the reaction [Hydrogen Peroxide results in increased positive regulation of protein import into nucleus]], in Jurkat Cells (PMID 29667773)
- 6-(7-nitro-2,1,3-benzoxadiazol-4-ylthio)hexanol inhibits the reaction [benzyl isothiocyanate inhibits the reaction [[Hydrogen Peroxide results in increased positive regulation of protein import into nucleus] which affects the localization of JUN protein modified form]], in Jurkat Cells (PMID 29667773)
- benzyl isothiocyanate inhibits the reaction [Hydrogen Peroxide results in increased positive regulation of protein import into nucleus], in Jurkat Cells (PMID 29667773)
- benzyl isothiocyanate inhibits the reaction [[Hydrogen Peroxide results in increased positive regulation of protein import into nucleus] which affects the localization of JUN protein], in Jurkat Cells (PMID 29667773)
- benzyl isothiocyanate inhibits the reaction [[Hydrogen Peroxide results in increased positive regulation of protein import into nucleus] which affects the localization of JUN protein modified form], in Jurkat Cells (PMID 29667773)
- EUK-172 inhibits the reaction [Hydrogen Peroxide results in increased positive regulation of protein import into nucleus], in Neuroepithelial Cells, Cell Line, Tumor (PMID 23041154)
- Hydrogen Peroxide results in increased positive regulation of protein import into nucleus, in Neuroepithelial Cells, Cell Line, Tumor (PMID 23041154)
- Hydrogen Peroxide results in increased positive regulation of protein import into nucleus, in Jurkat Cells (PMID 29667773)
- [Hydrogen Peroxide results in increased positive regulation of protein import into nucleus] which affects the localization of JUN protein, in Jurkat Cells (PMID 29667773)
- [Hydrogen Peroxide results in increased positive regulation of protein import into nucleus] which affects the localization of JUN protein modified form, in Jurkat Cells (PMID 29667773)
- Acetylcysteine inhibits the reaction [Hydrogen Peroxide affects positive regulation of protein kinase activity], in HeLa Cells (PMID 7851416)
- Acetylcysteine promotes the reaction [Hydrogen Peroxide affects positive regulation of protein kinase activity], in HeLa Cells (PMID 7851416)
- Hydrogen Peroxide affects positive regulation of protein kinase activity, in HeLa Cells (PMID 7851416)
- [[4-Nitroquinoline-1-oxide results in increased superoxide anion generation] which results in increased abundance of Hydrogen Peroxide] which results in increased positive regulation of protein localization to nucleus, in HeLa Cells (PMID 31162603)
- [[[4-Nitroquinoline-1-oxide results in increased superoxide anion generation] which results in increased abundance of Hydrogen Peroxide] which results in increased positive regulation of protein localization to nucleus] which affects the localization of SOD1 protein, in HeLa Cells (PMID 31162603)
- [[Amitrole results in decreased activity of CAT protein] which results in increased abundance of Hydrogen Peroxide] which results in increased positive regulation of protein localization to nucleus, in HeLa Cells (PMID 31162603)
- [[[Amitrole results in decreased activity of CAT protein] which results in increased abundance of Hydrogen Peroxide] which results in increased positive regulation of protein localization to nucleus] which affects the localization of SOD1 protein, in HeLa Cells (PMID 31162603)
- Hydrogen Peroxide results in increased positive regulation of protein localization to nucleus, in HeLa Cells (PMID 31162603)
- Hydrogen Peroxide results in increased positive regulation of protein localization to nucleus, in Hep G2 Cells (PMID 34655286)
- [Hydrogen Peroxide results in increased positive regulation of protein localization to nucleus] which affects the localization of RELA protein, in Hep G2 Cells (PMID 34655286)
- [Hydrogen Peroxide results in increased positive regulation of protein localization to nucleus] which affects the localization of SOD1 protein, in HeLa Cells (PMID 31162603)
- [[Paraquat results in increased superoxide anion generation] which results in increased abundance of Hydrogen Peroxide] which results in increased positive regulation of protein localization to nucleus, in HeLa Cells (PMID 31162603)
- [[[Paraquat results in increased superoxide anion generation] which results in increased abundance of Hydrogen Peroxide] which results in increased positive regulation of protein localization to nucleus] which affects the localization of SOD1 protein, in HeLa Cells (PMID 31162603)
- 2-(1-(3-dimethylaminopropyl)-5-methoxyindol-3-yl)-3-(1H-indol-3-yl)maleimide inhibits the reaction [Hydrogen Peroxide results in increased positive regulation of reactive oxygen species biosynthetic process], in Neural Stem Cells, Cell Line, Tumor, Mitochondria (PMID 30229906)
- 2-aminoethoxydiphenyl borate inhibits the reaction [Hydrogen Peroxide results in increased positive regulation of reactive oxygen species biosynthetic process], in Neural Stem Cells, Cell Line, Tumor, Mitochondria (PMID 30229906)
- 2''-galloylhyperin inhibits the reaction [Hydrogen Peroxide results in increased positive regulation of reactive oxygen species biosynthetic process], in Hep G2 Cells (PMID 28213291)
- [4-cresol sulfate results in increased positive regulation of reactive oxygen species biosynthetic process] which results in increased abundance of Hydrogen Peroxide, in Kidney Tubules, Proximal, Cell Line (PMID 23325087)
- [[4-(N-methyl-N-nitrosamino)-1-(3-pyridyl)-1-butanone metabolite co-treated with cupric chloride co-treated with NADP] results in increased positive regulation of reactive oxygen species biosynthetic process] which results in increased abundance of Hydrogen Peroxide, in Lung, Microsomes (PMID 32672941)
- acetovanillone inhibits the reaction [Hydrogen Peroxide results in increased positive regulation of reactive oxygen species biosynthetic process], in Neural Stem Cells, Cell Line, Tumor, Mitochondria (PMID 30229906)
- Acetylcysteine inhibits the reaction [[4-cresol sulfate results in increased positive regulation of reactive oxygen species biosynthetic process] which results in increased abundance of Hydrogen Peroxide], in Kidney Tubules, Proximal, Cell Line (PMID 23325087)
- Acetylcysteine inhibits the reaction [Hydrogen Peroxide results in increased positive regulation of reactive oxygen species biosynthetic process], in Lung, Cell Line, Tumor (PMID 28321046)
- Acetylcysteine inhibits the reaction [Hydrogen Peroxide results in increased positive regulation of reactive oxygen species biosynthetic process], in Prostate, Cell Line, Tumor (PMID 24157872)
- Acetylcysteine inhibits the reaction [Hydrogen Peroxide results in increased positive regulation of reactive oxygen species biosynthetic process], in Granulocyte Precursor Cells, Cell Line, Tumor (PMID 24157872)
- Ascorbic Acid inhibits the reaction [Hydrogen Peroxide results in increased positive regulation of reactive oxygen species biosynthetic process], in Human Umbilical Vein Endothelial Cells (PMID 25305479)
- barberry root inhibits the reaction [[Hydrogen Peroxide results in increased positive regulation of reactive oxygen species biosynthetic process] which results in increased abundance of Reactive Oxygen Species], in Cell Line, Tumor (PMID 36186093)
- Berberine inhibits the reaction [[Hydrogen Peroxide results in increased positive regulation of reactive oxygen species biosynthetic process] which results in increased abundance of Reactive Oxygen Species], in Cell Line, Tumor (PMID 36186093)
- bergenin inhibits the reaction [Hydrogen Peroxide results in increased positive regulation of reactive oxygen species biosynthetic process], in Nucleus Pulposus, Cells, Cultured (PMID 34499403)
- [bisphenol A results in increased positive regulation of reactive oxygen species biosynthetic process] which results in increased abundance of Hydrogen Peroxide, in HCT116 Cells (PMID 30036487)
- [Cadmium Chloride results in increased positive regulation of reactive oxygen species biosynthetic process] which results in increased abundance of Hydrogen Peroxide, in Kidney Tubules, Proximal, Epithelial Cells, Cell Line, Transformed (PMID 35122928)
- caffeoylquinic acid inhibits the reaction [Hydrogen Peroxide results in increased positive regulation of reactive oxygen species biosynthetic process], in Colon, Intestinal Mucosa, Cell Line (PMID 34741589)
- Carnosine inhibits the reaction [[cupric chloride results in increased positive regulation of reactive oxygen species biosynthetic process] which results in increased abundance of Hydrogen Peroxide], in Erythrocytes (PMID 32745495)
- CAT protein inhibits the reaction [Hydrogen Peroxide results in increased positive regulation of reactive oxygen species biosynthetic process], in U937 Cells (PMID 28703385)
- [chlorite results in increased positive regulation of reactive oxygen species biosynthetic process] which results in increased abundance of Hydrogen Peroxide, in Erythrocytes (PMID 27478981)
- cordycepin inhibits the reaction [Hydrogen Peroxide results in increased positive regulation of reactive oxygen species biosynthetic process], in Submandibular Gland, Cell Line (PMID 32714076)
- [Coumestrol results in increased positive regulation of reactive oxygen species biosynthetic process] which results in increased abundance of Hydrogen Peroxide, in Mammary Glands, Human, Cell Line, Tumor (PMID 28986287)
- [cupric chloride results in increased positive regulation of reactive oxygen species biosynthetic process] which results in increased abundance of Hydrogen Peroxide, in Erythrocytes (PMID 32745495)
- CYBA protein promotes the reaction [[4-cresol sulfate results in increased positive regulation of reactive oxygen species biosynthetic process] which results in increased abundance of Hydrogen Peroxide], in Kidney Tubules, Proximal, Cell Line (PMID 23325087)
- DFFB protein promotes the reaction [Hydrogen Peroxide results in increased positive regulation of reactive oxygen species biosynthetic process], in Jurkat Cells (PMID 31401084)
- DFFB protein promotes the reaction [[Hydrogen Peroxide results in increased positive regulation of reactive oxygen species biosynthetic process] which results in increased abundance of Peroxynitrous Acid], in Jurkat Cells (PMID 31401084)
- diphenyleneiodonium inhibits the reaction [[4-cresol sulfate results in increased positive regulation of reactive oxygen species biosynthetic process] which results in increased abundance of Hydrogen Peroxide], in Kidney Tubules, Proximal, Cell Line (PMID 23325087)
- epigallocatechin gallate promotes the reaction [Warfarin inhibits the reaction [Hydrogen Peroxide results in increased positive regulation of reactive oxygen species biosynthetic process]], in Human Umbilical Vein Endothelial Cells (PMID 36162953)
- Glutathione inhibits the reaction [Hydrogen Peroxide results in increased positive regulation of reactive oxygen species biosynthetic process], in T-Lymphocytes, Cell Line, Tumor (PMID 16151469)
- GW 4064 inhibits the reaction [Hydrogen Peroxide results in increased positive regulation of reactive oxygen species biosynthetic process], in Hep G2 Cells (PMID 25496033)
- HIF1A protein promotes the reaction [epigallocatechin gallate promotes the reaction [Warfarin inhibits the reaction [Hydrogen Peroxide results in increased positive regulation of reactive oxygen species biosynthetic process]]], in Human Umbilical Vein Endothelial Cells (PMID 36162953)
- Hydrogen Peroxide results in increased positive regulation of reactive oxygen species biosynthetic process, in MCF-7 Cells (PMID 25446499)
- Hydrogen Peroxide results in increased positive regulation of reactive oxygen species biosynthetic process, in Human Umbilical Vein Endothelial Cells (PMID 25305479, 36162953, 37640247)
- Hydrogen Peroxide results in increased positive regulation of reactive oxygen species biosynthetic process, in Ovary, Cell Line, Tumor (PMID 22659117)
- Hydrogen Peroxide results in increased positive regulation of reactive oxygen species biosynthetic process, in Prostate, Cell Line, Tumor (PMID 24157872, 25320179, 25354548)
- Hydrogen Peroxide results in increased positive regulation of reactive oxygen species biosynthetic process, in Hep G2 Cells (PMID 25496033, 25686467, 25950987)
- Hydrogen Peroxide results in increased positive regulation of reactive oxygen species biosynthetic process, in Lung, Epithelium, Cells, Cultured (PMID 25716161)
- Hydrogen Peroxide results in increased positive regulation of reactive oxygen species biosynthetic process, in Neuroepithelial Cells, Cell Line, Tumor (PMID 25693864)
- Hydrogen Peroxide results in increased positive regulation of reactive oxygen species biosynthetic process, in Lung, Epithelial Cells, Cell Line, Tumor (PMID 26231820)
- Hydrogen Peroxide results in increased positive regulation of reactive oxygen species biosynthetic process, in Macrophages, Cells, Cultured (PMID 26341179)
- Hydrogen Peroxide results in increased positive regulation of reactive oxygen species biosynthetic process, in Human Umbilical Vein Endothelial Cells, Cell Line, Transformed (PMID 22902249)
- Hydrogen Peroxide results in increased positive regulation of reactive oxygen species biosynthetic process, in T-Lymphocytes, Cell Line, Tumor (PMID 16151469)
- Hydrogen Peroxide results in increased positive regulation of reactive oxygen species biosynthetic process, in HL-60 Cells (PMID 12874837)
- Hydrogen Peroxide results in increased positive regulation of reactive oxygen species biosynthetic process, in Lung, Cell Line, Tumor (PMID 28321046, 29893964)
- Hydrogen Peroxide results in increased positive regulation of reactive oxygen species biosynthetic process, in Colon, Epithelial Cells, Cell Line, Tumor (PMID 28450277)
- Hydrogen Peroxide results in increased positive regulation of reactive oxygen species biosynthetic process, in Retinal Pigment Epithelium, Cell Line (PMID 30404999)
- Hydrogen Peroxide results in increased positive regulation of reactive oxygen species biosynthetic process, in Decidua, Fibroblasts, Cells, Cultured (PMID 30502353)
- Hydrogen Peroxide results in increased positive regulation of reactive oxygen species biosynthetic process, in Hepatocytes, Cell Line, Tumor (PMID 30709899)
- Hydrogen Peroxide results in increased positive regulation of reactive oxygen species biosynthetic process, in Granulocyte Precursor Cells, Cell Line, Tumor (PMID 24157872)
- Hydrogen Peroxide results in increased positive regulation of reactive oxygen species biosynthetic process, in Jurkat Cells (PMID 31401084)
- Hydrogen Peroxide results in increased positive regulation of reactive oxygen species biosynthetic process, in Endothelial Progenitor Cells, Cells, Cultured (PMID 30139380)
- Hydrogen Peroxide results in increased positive regulation of reactive oxygen species biosynthetic process, in Neural Stem Cells, Cell Line, Tumor, Mitochondria (PMID 30229906)
- Hydrogen Peroxide results in increased positive regulation of reactive oxygen species biosynthetic process, in A549 Cells (PMID 25321315)
- Hydrogen Peroxide results in increased positive regulation of reactive oxygen species biosynthetic process, in Neural Stem Cells, Cell Line, Tumor (PMID 27624276)
- Hydrogen Peroxide results in increased positive regulation of reactive oxygen species biosynthetic process, in Cerebrum, Microvessels, Endothelial Cells, Cell Line (PMID 32956829)
- Hydrogen Peroxide results in increased positive regulation of reactive oxygen species biosynthetic process, in Lymphoid Progenitor Cells, Cell Line, Transformed (PMID 30103639)
- Hydrogen Peroxide results in increased positive regulation of reactive oxygen species biosynthetic process, in Nucleus Pulposus, Cells, Cultured (PMID 34499403)
- Hydrogen Peroxide results in increased positive regulation of reactive oxygen species biosynthetic process, in U937 Cells (PMID 28703385)
- Hydrogen Peroxide results in increased positive regulation of reactive oxygen species biosynthetic process, in Colon, Intestinal Mucosa, Cell Line (PMID 34741589)
- Hydrogen Peroxide results in increased positive regulation of reactive oxygen species biosynthetic process, in MCF-7 Cells, Spheroids, Cellular (PMID 35710092)
- Hydrogen Peroxide results in increased positive regulation of reactive oxygen species biosynthetic process, in Granulosa Cells, Cell Line, Tumor (PMID 36114797)
- Hydrogen Peroxide results in increased positive regulation of reactive oxygen species biosynthetic process, in Submandibular Gland, Cell Line (PMID 32714076)
- Hydrogen Peroxide results in increased positive regulation of reactive oxygen species biosynthetic process, in Epithelium, Corneal, Cell Line (PMID 38202631)
- [Hydrogen Peroxide results in increased positive regulation of reactive oxygen species biosynthetic process] which results in increased abundance of Peroxynitrous Acid, in Jurkat Cells (PMID 31401084)
- [Hydrogen Peroxide results in increased positive regulation of reactive oxygen species biosynthetic process] which results in increased abundance of Reactive Oxygen Species, in Lung, Cell Line, Tumor (PMID 29893964)
- [Hydrogen Peroxide results in increased positive regulation of reactive oxygen species biosynthetic process] which results in increased abundance of Reactive Oxygen Species, in Cell Line, Tumor (PMID 36186093)
- [Hydrogen Peroxide results in increased positive regulation of reactive oxygen species biosynthetic process] which results in increased abundance of Reactive Oxygen Species, in Prostate, Stromal Cells, Cell Line (PMID 28112004)
- [Hydrogen Peroxide results in increased positive regulation of reactive oxygen species biosynthetic process] which results in increased abundance of Superoxides, in Retinal Pigment Epithelium, Cell Line (PMID 30404999)
- IGF1 protein promotes the reaction [kurarinone inhibits the reaction [Hydrogen Peroxide results in increased positive regulation of reactive oxygen species biosynthetic process]], in Granulosa Cells, Cell Line, Tumor (PMID 36114797)
- kukoamine B inhibits the reaction [[Hydrogen Peroxide results in increased positive regulation of reactive oxygen species biosynthetic process] which results in increased abundance of Reactive Oxygen Species], in Neurons, Cell Line, Tumor (PMID 26164594)
- kurarinone inhibits the reaction [Hydrogen Peroxide results in increased positive regulation of reactive oxygen species biosynthetic process], in Granulosa Cells, Cell Line, Tumor (PMID 36114797)
- lycium barbarum polysaccharide inhibits the reaction [Hydrogen Peroxide results in increased positive regulation of reactive oxygen species biosynthetic process], in Epithelium, Corneal, Cell Line (PMID 38202631)
- Melatonin inhibits the reaction [Hydrogen Peroxide results in increased positive regulation of reactive oxygen species biosynthetic process], in Retinal Pigment Epithelium, Cell Line (PMID 30404999)
- Melatonin inhibits the reaction [[Hydrogen Peroxide results in increased positive regulation of reactive oxygen species biosynthetic process] which results in increased abundance of Superoxides], in Retinal Pigment Epithelium, Cell Line (PMID 30404999)
- MitoTEMPO inhibits the reaction [Hydrogen Peroxide results in increased positive regulation of reactive oxygen species biosynthetic process], in Colon, Epithelial Cells, Cell Line, Tumor (PMID 28450277)
- MTNR1A mRNA promotes the reaction [Melatonin inhibits the reaction [Hydrogen Peroxide results in increased positive regulation of reactive oxygen species biosynthetic process]], in Retinal Pigment Epithelium, Cell Line (PMID 30404999)
- MTNR1A mRNA promotes the reaction [Melatonin inhibits the reaction [[Hydrogen Peroxide results in increased positive regulation of reactive oxygen species biosynthetic process] which results in increased abundance of Superoxides]], in Retinal Pigment Epithelium, Cell Line (PMID 30404999)
- neuropeptide Y (13-36) inhibits the reaction [Hydrogen Peroxide results in increased positive regulation of reactive oxygen species biosynthetic process], in Cerebrum, Microvessels, Endothelial Cells, Cell Line (PMID 32956829)
